Siderophore biosynthesis: steps and enzymes across species

Class: Siderophore biosynthesis. Curated in 60 organisms.

Members:
- N-(2-amino-2-carboxyethyl)-L-glutamate synthase (EC 2.5.1.140), 20 proteins: O-phospho-L-serine + L-glutamate = N-[(2S)-2-amino-2-carboxyethyl]-L-glutamate + phosphate + H(+)
- L-ornithine N(5)-monooxygenase (EC 1.14.13.196), 8 proteins: L-ornithine + NADPH + O2 = N(5)-hydroxy-L-ornithine + NADP(+) + H2O; L-ornithine + NADH + O2 = N(5)-hydroxy-L-ornithine + NAD(+) + H2O
- Dehydrogenase/reductase SDR family member 6 (EC 1.1.1.-, 1.1.1.30, 1.1.1.104), 7 proteins: cis-4-hydroxy-L-proline + NAD(+) = 4-oxo-L-proline + NADH + H(+); (R)-3-hydroxybutanoate + NAD(+) = acetoacetate + NADH + H(+)
- Nonribosomal peptide synthetase 6 (EC 6.3.2.-), 4 proteins
- Deoxymugineic acid synthase 1 (EC 1.1.1.285), 3 proteins: 2'-deoxymugineate + NAD(+) = 3''-deamino-3''-oxonicotianamine + NADH + H(+); 2'-deoxymugineate + NADP(+) = 3''-deamino-3''-oxonicotianamine + NADPH + H(+)
- Nonribosomal peptide synthetase 2 (EC 6.3.2.-), 3 proteins
- Nonribosomal peptide synthetase sidN (EC 6.3.2.-), 3 proteins
- Putrescine N-hydroxylase (EC 1.14.13.252), 2 proteins: putrescine + NADPH + O2 = N-hydroxyputrescine + NADP(+) + H2O
- Pyochelin synthase PchD (EC 6.2.1.61), 2 proteins: salicylate + holo-[ACP] + ATP = salicyl-[ACP] + AMP + diphosphate
- Pyochelin synthetase PchE (EC 6.2.1.69), 2 proteins: holo-[peptidyl-carrier protein] + L-cysteine + ATP = L-cysteinyl-[peptidyl-carrier protein] + AMP + diphosphate
- Pyochelin synthetase PchF (EC 6.2.1.69), 2 proteins: holo-[peptidyl-carrier protein] + L-cysteine + ATP = L-cysteinyl-[peptidyl-carrier protein] + AMP + diphosphate
- Putrebactin synthase (EC 6.3.2.63), 2 proteins: 2 N-(3-carboxypropanoyl)-N-hydroxyputrescine + 2 ATP = putrebactin + 2 AMP + 2 diphosphate + 2 H(+); 2 N-(3-carboxypropanoyl)-N-hydroxyputrescine + ATP = pre-putrebactin + AMP + diphosphate + H(+); pre-putrebactin + ATP = putrebactin + AMP + diphosphate + H(+)
- Cyclodipeptide synthase PUL1 (EC 6.-.-.-), 2 proteins
- Cytochrome P450 monooxygenase PUL2 (EC 1.-.-.-), 2 proteins
- Acyl-CoA ligase sidI (EC 6.2.1.-), 2 proteins
- Nonribosomal peptide synthetase sidC (EC 6.3.2.-), 2 proteins
- L-ornithine N(5)-oxygenase (EC 1.14.13.196), 1 protein: L-ornithine + NADH + O2 = N(5)-hydroxy-L-ornithine + NAD(+) + H2O; L-ornithine + NADPH + O2 = N(5)-hydroxy-L-ornithine + NADP(+) + H2O
- Nonribosomal peptide synthetase Ao415 (EC 6.3.2.-), 1 protein
- Bisucaberin biosynthesis protein C (EC 2.3.1.-, 6.3.2.64), 1 protein: 2 N-(3-carboxypropanoyl)-N-hydroxycadaverine + 2 ATP = bisucaberin + 2 AMP + 2 diphosphate + 2 H(+); 2 N-(3-carboxypropanoyl)-N-hydroxycadaverine + ATP = bisucaberin B + AMP + diphosphate + H(+); bisucaberin B + ATP = bisucaberin + AMP + diphosphate + H(+)
- Nonribosomal peptide synthetase copA (EC 6.3.2.-), 1 protein
- Acyl-CoA N-acyltransferase copB (EC 2.3.1.-), 1 protein
- Putative pyridine nucleotide-disulfide oxidoreductase copD (EC 1.-.-.-), 1 protein
- Acyl-CoA N-acyltransferase copE (EC 2.3.1.-), 1 protein
- Coprinoferrin synthetase (EC 6.3.2.-), 1 protein
- Deoxymugineic acid synthase 1-A (EC 1.1.1.285), 1 protein: 2'-deoxymugineate + NAD(+) = 3''-deamino-3''-oxonicotianamine + NADH + H(+); 2'-deoxymugineate + NADP(+) = 3''-deamino-3''-oxonicotianamine + NADPH + H(+)
- Deoxymugineic acid synthase 1-B (EC 1.1.1.285), 1 protein: 2'-deoxymugineate + NAD(+) = 3''-deamino-3''-oxonicotianamine + NADH + H(+); 2'-deoxymugineate + NADP(+) = 3''-deamino-3''-oxonicotianamine + NADPH + H(+)
- Deoxymugineic acid synthase 1-D (EC 1.1.1.285), 1 protein: 2'-deoxymugineate + NAD(+) = 3''-deamino-3''-oxonicotianamine + NADH + H(+); 2'-deoxymugineate + NADP(+) = 3''-deamino-3''-oxonicotianamine + NADPH + H(+)
- N-hydroxyputrescine acetyltransferase (EC 2.3.1.316), 1 protein: N-hydroxyputrescine + acetyl-CoA = N(1)-acetyl-N(1)-hydroxyputrescine + CoA
- Siderophore peptide synthetase fer3 (EC 6.3.2.-), 1 protein
- Enoyl-CoA isomerase/hydratase fer4 (EC 4.2.1.17), 1 protein: a (3S)-3-hydroxyacyl-CoA = a (2E)-enoyl-CoA + H2O; a 4-saturated-(3S)-3-hydroxyacyl-CoA = a (3E)-enoyl-CoA + H2O
- Acyltransferase fer5 (EC 2.3.-.-), 1 protein
- Hydroxymethylglutaryl-CoA synthase (EC 2.3.3.10), 1 protein: acetoacetyl-CoA + acetyl-CoA + H2O = (3S)-3-hydroxy-3-methylglutaryl-CoA + CoA + H(+)
- Hydroxymethylglutaryl-CoA synthase MYCGRDRAFT_54740 (EC 2.3.3.10), 1 protein: acetoacetyl-CoA + acetyl-CoA + H2O = (3S)-3-hydroxy-3-methylglutaryl-CoA + CoA + H(+)
- Enoyl-CoA isomerase/hydratase MYCGRDRAFT_76805 (EC 4.2.1.17), 1 protein: a (3S)-3-hydroxyacyl-CoA = a (2E)-enoyl-CoA + H2O; a 4-saturated-(3S)-3-hydroxyacyl-CoA = a (3E)-enoyl-CoA + H2O
- Acyltransferase MYCGRDRAFT_85486 (EC 2.3.-.-), 1 protein
- Probable dehydratase NIT22 (EC 1.-.-.-), 1 protein
- Nonribosomal peptide synthetase 1 (EC 6.3.2.-), 1 protein
- Oxidoreductase OXR1 (EC 1.-.-.-), 1 protein
- Lipid-translocating exporter-like protein RTA1, 1 protein
- Hydroxyornithine transacylase SID3 (EC 2.3.1.-), 1 protein
- Acyl-CoA ligase SID4 (EC 6.2.1.-), 1 protein
- Probable acyltransferase SID5 (EC 2.3.1.-), 1 protein
- Nonribosomal peptide synthetase NPS2 (EC 6.3.2.-), 1 protein
- N-((2S)-2-amino-2-carboxyethyl)-L-glutamate dehydrogenase (EC 1.5.1.51), 1 protein: N-[(2S)-2-amino-2-carboxyethyl]-L-glutamate + NAD(+) + H2O = (S)-2,3-diaminopropanoate + 2-oxoglutarate + NADH + H(+)
- Staphyloferrin B synthase (EC 6.3.2.56), 1 protein: 2-[(L-alanin-3-ylcarbamoyl)methyl]-3-(2-aminoethylcarbamoyl)-2-hydroxypropanoate + 2-oxoglutarate + ATP = staphyloferrin B + AMP + diphosphate + H(+)
- L-2,3-diaminopropanoate--citrate ligase (EC 6.3.2.54), 1 protein: (S)-2,3-diaminopropanoate + citrate + ATP = 2-[(L-alanin-3-ylcarbamoyl)methyl]-2-hydroxybutanedioate + AMP + diphosphate
- 2-[(L-alanin-3-ylcarbamoyl)methyl]-3-(2-aminoethylcarbamoyl)-2-hydroxypropanoate synthase (EC 6.3.2.55), 1 protein: 2-[(2-aminoethylcarbamoyl)methyl]-2-hydroxybutanedioate + (S)-2,3-diaminopropanoate + ATP = 2-[(L-alanin-3-ylcarbamoyl)methyl]-3-(2-aminoethylcarbamoyl)-2-hydroxypropanoate + AMP + diphosphate
- 2-[(L-alanin-3-ylcarbamoyl)methyl]-2-hydroxybutanedioate decarboxylase (EC 4.1.1.117), 1 protein: 2-[(L-alanin-3-ylcarbamoyl)methyl]-2-hydroxybutanedioate + H(+) = 2-[(2-aminoethylcarbamoyl)methyl]-2-hydroxybutanedioate + CO2
- ATP-dependent L-serine kinase SbnI (EC 2.7.1.225), 1 protein: L-serine + ATP = O-phospho-L-serine + ADP + H(+)
- Staphyloferrin A synthase (EC 6.3.2.57), 1 protein: N(5)-[(S)-citryl]-D-ornithine + citrate + ATP = staphyloferrin A + AMP + diphosphate + H(+)
- D-ornithine--citrate ligase (EC 6.3.2.58), 1 protein: D-ornithine + citrate + ATP = N(5)-[(S)-citryl]-D-ornithine + AMP + diphosphate + H(+)
- L-ornithine N(5)-monooxygenase SIDA (EC 1.14.13.196), 1 protein: L-ornithine + NADH + O2 = N(5)-hydroxy-L-ornithine + NAD(+) + H2O; L-ornithine + NADPH + O2 = N(5)-hydroxy-L-ornithine + NADP(+) + H2O
- Nonribosomal peptide synthetase SIDC (EC 6.3.2.-), 1 protein
- Nonribosomal peptide synthetase SIDD (EC 6.3.2.-), 1 protein
- N(5)-hydroxyornithine:cis-anhydromevalonyl coenzyme A-N(5)-transacylase SIDF (EC 2.3.1.-), 1 protein
- Mevalonyl-coenzyme A hydratase SIDH (EC 4.2.1.-), 1 protein
- N5-hydroxyornithine acetylase sidL (EC 2.3.1.-), 1 protein
- Nonribosomal peptide synthetase sidD (EC 6.3.2.-), 1 protein
- N(5)-hydroxyornithine:cis-anhydromevalonyl coenzyme A-N(5)-transacylase sidF (EC 2.3.1.-), 1 protein
- FsC-acetyl coenzyme A-N(2)-transacetylase (EC 2.3.1.-), 1 protein
- Mevalonyl-coenzyme A hydratase sidH (EC 4.2.1.-), 1 protein
- Acyltransferase sidL (EC 2.3.1.-), 1 protein
- Vanchrobactin synthetase VabF (EC 6.2.1.63, 6.2.1.72), 1 protein: holo-[peptidyl-carrier protein] + L-arginine + ATP = L-arginyl-[peptidyl-carrier protein] + AMP + diphosphate; holo-[peptidyl-carrier protein] + L-serine + ATP = L-seryl-[peptidyl-carrier protein] + AMP + diphosphate
